MSE1 (SGD:S000005393)
GO-CAM causal activity model. Organism: Saccharomyces cerevisiae S288C.

Annotated activities:
- MSE1 has glutamate-tRNA ligase activity [sequence alignment: PMID 7607232]
- MSE1 acts in mitochondrial translation [mutant phenotype: PMID 7607232]
- MSE1 has zinc ion binding [automatically integrated combinatorial: PMID 30358795]
Other statements:
- MSE1 (located in mitochondrion) [high throughput direct assay: PMID 14576278]
- MSE1 (located in mitochondrion) [high throughput direct assay: PMID 16823961]
- MSE1 (located in mitochondrion) [high throughput direct assay: PMID 24769239]
- MSE1 (located in mitochondrion) [mutant phenotype: PMID 7607232]